Organism: Homo sapiens
Source: DisGeNet, disease

Members (93):
ABO, AHR, AKT2, ANXA10, APC, ATM, ATRX, AXL, BAP1, BCAR1, BCL2L1, BRCA1, BRCA2, BUB1, CD24, CD44, CDH1, CDKN2A, CFLAR, CLPTM1, CNR1, CNR2, CTNNB1, CXCL8, DAXX, DPYD, EFEMP1, EGFR, EP300, EPCAM, ETAA1, FGF13, FOXP1, FXYD3, GADD45A, GAGE1, HIF1A, IFNA13, IFNA2, IFNA5, IL24, KDR, KLF5, KRAS, LY6E, MAP2K4, MEN1, MMP9, MSLN, MYC
NFKBIA, NR4A1, NR5A2, NRP1, PALB2, PALLD, PDX1, PLAU, PPARG, PTCH1, PTEN, PTGS2, PTHLH, RAP1GAP, RB1, RBBP8, RNF43, SLC29A1, SMAD4, SOD2, SPINK1, SST, SSTR1, SSTR2, SSTR3, STAT3, STK11, SUGCT, SYCP1, TERT, TFPI2, TGFB1, TNF, TNFRSF10B, TNFSF10, TP53, TP63, TSC2, TYMP, TYMS, VEGFB, WT1, ZNRF3

Category: Malignant neoplasm of pancreas